EC 2.7.1.2: glucokinase (BRENDA) (part 1 of 3)
Reaction: ATP + D-glucose = ADP + D-glucose 6-phosphate
Class: Transferases > Transferring phosphorus-containing groups > Phosphotransferases with an alcohol group as acceptor
Synonyms: ATP-GLK, GCK, GK, GlcK, glk, Glk1, GlkB, glucokinase, glucokinase (phosphorylating), glucokinase 1, glucokinase B, hexokinase 2, hexokinase IV, hGK, kinase, gluco- (phosphorylating), LmGlcK, NagC, SgGlkA, TcGlcK, TTE0090
BRENDA pathways: d-mannose degradation; glycogen metabolism; glycolysis; metabolism of amino sugars and derivatives; metabolism of disaccharids; oxidative phosphorylation
KEGG pathways: Amino sugar and nucleotide sugar metabolism; Biosynthesis of secondary metabolites; Fructose and mannose metabolism; Galactose metabolism; Glycolysis / Gluconeogenesis; Microbial metabolism in diverse environments; Purine metabolism; Starch and sucrose metabolism; Streptomycin biosynthesis
MetaCyc pathways: 1,3-propanediol biosynthesis (engineered); 1,5-anhydrofructose degradation; 2-deoxy-D-glucose 6-phosphate degradation; ATP biosynthesis; Bifidobacterium shunt; CMP-2-keto-3-deoxy-D-glycero-D-galacto-nononate biosynthesis; CMP-N-acetylneuraminate biosynthesis I (eukaryotes); D-mannose degradation II; D-sorbitol degradation I; GDP-alpha-D-glucose biosynthesis; N-acetylglucosamine degradation II; N-acetylneuraminate and N-acetylmannosamine degradation I; UDP-N-acetyl-D-galactosamine biosynthesis II; UDP-N-acetyl-D-glucosamine biosynthesis II; chitin derivatives degradation; glucose and glucose-1-phosphate degradation; glycogen degradation I; glycogen degradation II; glycolysis III (from glucose); heterolactic fermentation; mannitol cycle; mannitol degradation II; sucrose biosynthesis II; sucrose degradation I (sucrose phosphotransferase); sucrose degradation II (sucrose synthase); sucrose degradation III (sucrose invertase); sucrose degradation IV (sucrose phosphorylase); sucrose degradation VII (sucrose 3-dehydrogenase); trehalose degradation I (low osmolarity); trehalose degradation II (cytosolic); trehalose degradation IV; trehalose degradation V

Protein in Geobacillus stearothermophilus: studied in [Hengartner 1973, Goward 1986, Tomita 1998, Abdelmoez 2004]
Natural substrates and products in Geobacillus stearothermophilus: ATP + D-glucose -> ADP + D-glucose 6-phosphate [Hengartner 1973, Goward 1986, Tomita 1998]; ATP + D-glucose => ADP + D-glucose 6-phosphate [Abdelmoez 2004]
Substrates and products in Geobacillus stearothermophilus: ATP + D-glucose -> ADP + D-glucose 6-phosphate (highly specific for D-glucose) [Hengartner 1973, Goward 1986]; CTP + D-glucose -> CDP + D-glucose 6-phosphate (10% of the activity with ATP) [Hengartner 1973]; GTP + D-glucose -> GDP + D-glucose 6-phosphate (30% of the activity with ATP) [Hengartner 1973]; ITP + D-glucose -> IDP + D-glucose 6-phosphate (75% of the activity with ATP) [Hengartner 1973]; UTP + D-glucose -> UDP + D-glucose 6-phosphate (32% of the activity with ATP) [Hengartner 1973]; ATP + alpha-D-glucose -> ADP + D-glucose 6-phosphate [Goward 1986]; ATP + N-acetyl-alpha-D-glucosamine -> ADP + N-acetyl-alpha-D-glucosamine 6-phosphate (at pH 7.6: 50% of the activity with alpha-D-glucose, at pH 9.0: 5% of the activity with alpha-D-glucose) [Goward 1986]; 6-N-(carboxyethyl)ATP + D-glucose -> 6-N-(carboxyethyl)ADP + D-glucose 6-phosphate [Tomita 1998]; 6-N-(carboxymethyl)ATP + D-glucose -> 6-N-(carboxymethyl)ADP + D-glucose 6-phosphate [Tomita 1998]; 6-N-(succinyl)ATP + D-glucose -> 6-N-(succinyl)ADP + D-glucose 6-phosphate [Tomita 1998]; 6-N-[N-(6-aminohexhyl)carbamoyl]ATP + D-glucose -> 6-N-[N-(6-aminohexhyl)carbamoyl]ADP + D-glucose 6-phosphate [Tomita 1998]; adenosine 5'-triphosphate-polyamidoamine dendrimer + D-glucose => adenosine 5'-diphosphate-polyamidoamine dendrimer + D-glucose 6-phosphate [Abdelmoez 2004]
Cofactors in Geobacillus stearothermophilus: ATP [Abdelmoez 2004]; adenosine 5'-triphosphate-polyamidoamine dendrimer, polymer-bound ATP by direct coupling, kinetics and initial reaction rates differ from ATP [Abdelmoez 2004]
Metals and ions in Geobacillus stearothermophilus: Ca2+ (no activation) [Goward 1986]; Co2+ (68% of the activity with Mg2+) [Goward 1986]; Mg2+ (required) [Goward 1986]; Mn2+ (45% of the activity with Mg2+) [Goward 1986]; Zn2+ (no activation) [Goward 1986]; Mg2+ (at 10 mM MgCl2) [Abdelmoez 2004]
Inhibitors (-) in Geobacillus stearothermophilus: 1,10-phenanthroline [Goward 1986]; AgNO3 [Goward 1986]; D-glucose 6-phosphate [Goward 1986]; D-maltose [Goward 1986]; HgCl2 [Goward 1986]; iodoacetamide [Goward 1986]; N-acetyl-alpha-D-glucosamine [Goward 1986]; N-ethylmaleimide [Goward 1986]; p-chlormercuribenzoate [Goward 1986]; p-hydroxymercuribenzoate [Goward 1986]; Pb(NO3)2 [Goward 1986]; adenosine 5'-diphosphate-polyamidoamine dendrimer (product inhibition) [Abdelmoez 2004]
KM in Geobacillus stearothermophilus: 0.15 mM for alpha-D-glucose (30°C, pH 7.6) [Goward 1986]; 0.13 mM for ATP [Tomita 1998]; 0.5 mM for 6-N-[N-(6-aminohexhyl)carbamoyl]ATP [Tomita 1998]; 0.65 mM for 6-N-(carboxymethyl)ATP [Tomita 1998]; 0.67 mM for 6-N-(carboxyethyl)ATP [Tomita 1998]; 1 mM for 6-N-(succinyl)ATP [Tomita 1998]; kinetics with cofactor ATP and with adenosine 5'-triphosphate-polyamidoamine dendrimer as cofactor, overview [Abdelmoez 2004]
Specific activity in Geobacillus stearothermophilus: 304 µmol/min/mg [Hengartner 1973]; 334 µmol/min/mg [Goward 1986]
Subunits in Geobacillus stearothermophilus: homodimer (2 * 34500, SDS-PAGE) [Hengartner 1973]; homodimer (alpha2, SDS-PAGE) [Goward 1986]
Molecular weight in Geobacillus stearothermophilus: 34500 Da (2 * 34500, SDS-PAGE) [Hengartner 1973]; 67000 Da (gel filtration) [Hengartner 1973]; 87000 Da (HPLC gel filtration) [Goward 1986]
pH optimum in Geobacillus stearothermophilus: 9 [Hengartner 1973, Goward 1986]; 8 (assay at) [Abdelmoez 2004]
pH range in Geobacillus stearothermophilus: 6-10.5 (pH 6.0: about 30% of activity maximum, pH 10.5: about 80% of activity maximum) [Goward 1986]
Temperature optimum in Geobacillus stearothermophilus: 37 °C (assay at) [Hengartner 1973]; 30 °C (assay at) [Goward 1986, Abdelmoez 2004]; 60 °C [Goward 1986]
Thermal stability in Geobacillus stearothermophilus: glucose increases thermal stability [Hengartner 1973]; 60 °C (no loss of activity in 30 min) [Hengartner 1973]; 70 °C (about 10% loss of activity in 30 min, presence of 0.01 M glucose + 0.2 M NaCl) [Hengartner 1973]; 75 °C (about 25% loss of activity in 30 min, presence of 0.01 M glucose + 0.2 M NaCl, about 90% loss of activity, presence of 0.01 M glucose absence of NaCl) [Hengartner 1973]; DTT stabilizes at 70°C [Goward 1986]; 70 °C (complete loss of activity in 70 min in presence of DTT) [Goward 1986]
Stability in Geobacillus stearothermophilus: glucose increases thermal stability [Hengartner 1973]; DTT stabilizes at 70°C [Goward 1986]
Storage in Geobacillus stearothermophilus: room temperature, 1 mM DTT, 5 mM MgCl2, stable for 1 week , 4°C, suspended precipitate in a 60% saturated solution of ammonium sulfate, stable for at least 3 months [Hengartner 1973]
Purification in Geobacillus stearothermophilus: large scale [Goward 1986]
Names used in Geobacillus stearothermophilus: GK [Abdelmoez 2004]

Protein in Thermotoga maritima: gene TM 1469 [McCarthy 2003]; gene TM 1469 or glk [Hansen 2003]
Natural substrates and products in Thermotoga maritima: ATP + D-glucose -> ADP + D-glucose 6-phosphate [McCarthy 2003]; ATP + D-glucose => ADP + D-glucose 6-phosphate (the enzyme catalyzes the first step of the Embden-Meyerhoff pathway and the Entner-Douderoff pathway) [Hansen 2003]
Substrates and products in Thermotoga maritima: no activity with fructose, galactose, and mannose, development of a coupled assay method with glucose 6-phosphate dehydrogenase stable at pH 6.8-8.5 and 75-90°C, overview [McCarthy 2003]; ATP + 2-deoxy-D-glucose => ADP + 2-deoxy-D-glucose 6-phosphate (26% of the activity with D-glucose) [Hansen 2003]; ATP + D-glucose => ADP + D-glucose 6-phosphate (the enzyme is specific for D-glucose) [Hansen 2003]; CTP + D-glucose -> CDP + D-glucose 6-phosphate (5% of the activity with ATP as phosphoryl donor) [Hansen 2003]; GTP + D-glucose -> GDP + D-glucose 6-phosphate (12% of the activity with ATP as phosphoryl donor) [Hansen 2003]; ITP + D-glucose -> IDP + D-glucose 6-phosphate (20% of the activity with ATP as phosphoryl donor) [Hansen 2003]; no activity with D-mannose and D-fructose as phosphoryl acceptors, no activity with UDP, ADP, acetyl phosphate, and diphosphate as phosphoryl donors [Hansen 2003]; UTP + D-glucose -> UDP + D-glucose 6-phosphate (12% of the activity with ATP as phosphoryl donor) [Hansen 2003]
Cofactors in Thermotoga maritima: ATP [McCarthy 2003]; ATP (dependent on) [Hansen 2003]; CTP (5% of the activity with ATP) [Hansen 2003]; GTP (12% of the activity with ATP) [Hansen 2003]; ITP (20% of the activity with ATP) [Hansen 2003]; UTP (12% of the activity with ATP) [Hansen 2003]
Metals and ions in Thermotoga maritima: Mg2+ (at 4.4 mM MgCl2) [McCarthy 2003]; Co2+ (50% of the activity with Mg2+) [Hansen 2003]; Mg2+ (most efficient divalent cation) [Hansen 2003]; Mn2+ (90% of the activity with Mg2+) [Hansen 2003]; Ni2+ (20% of the activity with Mg2+) [Hansen 2003]
Inhibitors (-) in Thermotoga maritima: Cu2+ [Hansen 2003]; Fe2+ [Hansen 2003]
KM in Thermotoga maritima: kinetics [McCarthy 2003]; 0.038 mM for D-glucose (pH 8.0, 85°C, recombinant enzyme) [McCarthy 2003]; 0.189 mM for ATP (pH 8.0, 85°C, recombinant enzyme) [McCarthy 2003]; activation energy, kinetics [Hansen 2003]; 0.36 mM for ATP (recombinant enyme, pH 7.3, 80°C) [Hansen 2003]; 1 mM for D-glucose (recombinant enyme, pH 7.3, 80°C) [Hansen 2003]
kcat in Thermotoga maritima: 92.6 s-1 for D-glucose (pH 8.0, 85°C, recombinant enzyme) [McCarthy 2003]
Specific activity in Thermotoga maritima: 166 µmol/min/mg (purified recombinant enzyme) [McCarthy 2003]; 370 µmol/min/mg (purified recombinant enzyme, Vmax) [Hansen 2003]
Subunits in Thermotoga maritima: dimer (2 * 33500, the recombinant enzyme probably is a dimer, SDS-PAGE) [McCarthy 2003]; dimer (2 * 36000, alpha2, recombinant enzyme, SDS-PAGE) [Hansen 2003]
Molecular weight in Thermotoga maritima: recombinant enzyme, native PAGE [McCarthy 2003]; 33500 Da (2 * 33500, the recombinant enzyme probably is a dimer, SDS-PAGE) [McCarthy 2003]; 36000 Da (2 * 36000, alpha2, recombinant enzyme, SDS-PAGE) [Hansen 2003]; 75000 Da (recombinant enzyme, gel filtration) [Hansen 2003]
pH optimum in Thermotoga maritima: 8 (sharp optimum) [McCarthy 2003]; 7.3 [Hansen 2003]
pH range in Thermotoga maritima: development of an assay method stable at pH 6.8-8.5 and 75-90°C, overview [McCarthy 2003]; 7-8.5 [McCarthy 2003]; 6.8-7.7 (50% activity at pH 6.8 and pH 7.7) [Hansen 2003]
Temperature optimum in Thermotoga maritima: 85 °C [McCarthy 2003]; 93 °C [Hansen 2003]
Temperature range in Thermotoga maritima: development of an assay method stable at pH 6.8-8.5 and 75-90°C, overview [McCarthy 2003]; 38-98 °C (below 10% of maximal activity at 38°C, about 90% of maximal activity at 98°C) [Hansen 2003]
Thermal stability in Thermotoga maritima: 80 °C (quite stable for 120 min) [Hansen 2003]; 100 °C (almost complete inactivation after 5 min) [Hansen 2003]
Storage in Thermotoga maritima: -20°C, purified recombinant enzyme, 50 mM Tris-HCl, pH 7.5, stable [Hansen 2003]
Cloning in Thermotoga maritima: gene TM 1469, expression in Escherichia coli strain BL21(DE3) [McCarthy 2003]; gene TM 1469 or glk, functional expression of the soluble His-tagged in Escherichia coli strain BL21(DE3) [Hansen 2003]
Purification in Thermotoga maritima: recombinant enzyme from Escherichia coli strain BL21(DE3) by heat treatment and Ni2+ chelating affinity chromatography [McCarthy 2003]; recombinant soluble His-tagged enzyme from Escherichia coli strain BL21(DE3) by ultracentrifugation, nickel affinity chromatography, and gel filtration to homogeneity [Hansen 2003]
Names used in Thermotoga maritima: glk [McCarthy 2003]; ATP-GLK [Hansen 2003]

Protein in Zymomonas mobilis: studied in [Scopes 1985, Doelle 1982, Tomita 1998, Scopes 1995]
Natural substrates and products in Zymomonas mobilis: ATP + D-glucose -> ADP + D-glucose 6-phosphate [Scopes 1985, Doelle 1982, Tomita 1998, Scopes 1995]
Substrates and products in Zymomonas mobilis: ATP + D-glucose -> ADP + D-glucose 6-phosphate (highly specific for D-glucose) [Scopes 1985]; ATP + D-glucose -> ADP + D-glucose 6-phosphate (phosphorylates alpha-D-glucose and beta-D-glucose equally fast) [Scopes 1985]; CTP + D-glucose -> CDP + D-glucose 6-phosphate [Doelle 1982]; GTP + D-glucose -> GDP + D-glucose 6-phosphate [Doelle 1982]; ITP + D-glucose -> IDP + D-glucose 6-phosphate [Doelle 1982]; enzyme reacts equally well with ATP, UTP, GTP, ITP and CTP [Doelle 1982]; UTP + D-glucose -> UDP + D-glucose 6-phosphate [Doelle 1982]; 6-N-(carboxyethyl)ATP + D-glucose -> 6-N-(carboxyethyl)ADP + D-glucose 6-phosphate [Tomita 1998]; 6-N-(carboxymethyl)ATP + D-glucose -> 6-N-(carboxymethyl)ADP + D-glucose 6-phosphate [Tomita 1998]; 6-N-(succinyl)ATP + D-glucose -> 6-N-(succinyl)ADP + D-glucose 6-phosphate [Tomita 1998]; 6-N-[N-(6-aminohexhyl)carbamoyl]ATP + D-glucose -> 6-N-[N-(6-aminohexhyl)carbamoyl]ADP + D-glucose 6-phosphate [Tomita 1998]; ATP + alpha-D-glucose -> ADP + D-glucose 6-phosphate [Scopes 1995]
Metals and ions in Zymomonas mobilis: Mg2+ (little or no activity with cations other than Mg2+ or Mn2+) [Scopes 1985]
Inhibitors (-) in Zymomonas mobilis: D-glucose 6-phosphate (weak) [Scopes 1985]; ADP [Doelle 1982]; AMP [Doelle 1982]; CTP (above 1 mM, irrespective of glucose concentration) [Doelle 1982]; D-fructose 6-phosphate (weak) [Doelle 1982]; D-glucose 6-phosphate [Doelle 1982]; GTP (above 1 mM, irrespective of glucose concentration) [Doelle 1982]; ITP (above 1 mM, irrespective of glucose concentration) [Doelle 1982]; TTP (above 1 mM, irrespective of glucose concentration) [Doelle 1982]; UTP (above 1 mM, irrespective of glucose concentration) [Doelle 1982]
KM in Zymomonas mobilis: 0.22 mM for D-glucose [Scopes 1985]; 0.8 mM for ATP [Scopes 1985]; 0.11 mM for D-glucose (+ CTP, 30°C, pH 7) [Doelle 1982]; 0.12 mM for D-glucose (+ UTP, 30°C, pH 7) [Doelle 1982]; 0.2 mM for D-glucose (+ ITP, 30°C, pH 7) [Doelle 1982]; 0.22 mM for D-glucose (cosubstrate GTP, 30°C, pH 7) [Doelle 1982]; 0.25 mM for GTP (30°C, pH 7) [Doelle 1982]; 0.36 mM for ITP (30°C, pH 7) [Doelle 1982]; 0.4 mM for ATP (30°C, pH 7) [Doelle 1982]; 0.5 mM for D-glucose (+ ATP, 30°C, pH 7) [Doelle 1982]; 0.56 mM for CTP (30°C, pH 7) [Doelle 1982]; 0.63 mM for UTP (30°C, pH 7) [Doelle 1982]; 0.8 mM for ATP (30°C, pH 7) [Doelle 1982]; 0.38 mM for 6-N-(succinyl)ATP [Tomita 1998]; 0.5 mM for ATP [Tomita 1998]; 0.5 mM for 6-N-(carboxyethyl)ATP [Tomita 1998]; 0.55 mM for 6-N-(carboxymethyl)ATP [Tomita 1998]; 1.25 mM for 6-N-[N-(6-aminohexhyl)carbamoyl]ATP [Tomita 1998]; 0.095 mM for D-glucose (30°C, pH 7) [Scopes 1995]; 0.19 mM for ATP (30°C, pH 7) [Scopes 1995]; 0.19 mM for ATP (ATP in form of MgATP2-) [Scopes 1995]
Specific activity in Zymomonas mobilis: 240 µmol/min/mg [Scopes 1985]
Subunits in Zymomonas mobilis: homodimer (alpha2, 2 * 33000, SDS-PAGE) [Scopes 1985]
Molecular weight in Zymomonas mobilis: 33000 Da (alpha2, 2 * 33000, SDS-PAGE) [Scopes 1985]; 65000 Da (gel filtration) [Scopes 1985]
pH optimum in Zymomonas mobilis: 7 (2 optima: a major peak at pH 7.0 and a minor peak at pH 8.2) [Doelle 1982]; 8.2 (2 optima: a major peak at pH 7.0 and a minor peak at pH 8.2) [Doelle 1982]
Temperature optimum in Zymomonas mobilis: 25 °C (assay at) [Scopes 1985]; 30 °C (assay at) [Doelle 1982]

Protein in Methylomonas methanica: A0A3G4RI75 [Reshetnikov 2019]
Substrates and products in Methylomonas methanica: ATP + D-glucosamine -> ADP + D-glucosamine 6-phosphate [Reshetnikov 2019]; ATP + D-glucose -> ADP + D-glucose 6-phosphate (no activity with CTP, ADP, PPi or polyP) [Reshetnikov 2019]; GTP + D-glucose -> GDP + D-glucose 6-phosphate (71% compared to the activity with ATP) [Reshetnikov 2019]; UTP + D-glucose -> UDP + D-glucose 6-phosphate (85% compared to the activity with ATP) [Reshetnikov 2019]
Metals and ions in Methylomonas methanica: Cd2+ (11% of the activity compared to Mg2+) [Reshetnikov 2019]; Co2+ (18% of the activity compared to Mg2+) [Reshetnikov 2019]; Cs+ (52% of the activity compared to Mg2+) [Reshetnikov 2019]; Cu2+ (3% of the activity compared to Mg2+) [Reshetnikov 2019]; Li+ (72% of the activity compared to Mg2+) [Reshetnikov 2019]; Mg2+ (highest activity is observed in the presence of 5 mM of MgCl2) [Reshetnikov 2019]; Mn2+ (60% of the activity compared to Mg2+) [Reshetnikov 2019]; Na2MoO4 (66% of the activity compared to Mg2+) [Reshetnikov 2019]; Ni2+ (13% of the activity compared to Mg2+) [Reshetnikov 2019]; Rb+ (73% of the activity compared to Mg2+) [Reshetnikov 2019]; Sr2+ (30% of the activity compared to Mg2+) [Reshetnikov 2019]
Activators (+) in Methylomonas methanica: AMP (0.5 M, 1.1fold activation) [Reshetnikov 2019]; fructose-6-phosphate (5 mM, 1.16fold activation) [Reshetnikov 2019]; pyruvate (5 mM, 1.15fold activation) [Reshetnikov 2019]
Inhibitors (-) in Methylomonas methanica: ADP (0.5 M, 51% loss of activity) [Reshetnikov 2019]; citrate (1 M, 23% loss of activity) [Reshetnikov 2019]; KH2PO4 (3 M, 14% loss of activity) [Reshetnikov 2019]; NaCl (0.5 M, 50% loss of activity) [Reshetnikov 2019]; Pyrophosphate (2 M, 18% loss of activity) [Reshetnikov 2019]
KM in Methylomonas methanica: 0.078 mM for ATP (30°C, pH 7.5) [Reshetnikov 2019]; 0.08 mM for D-glucose (30°C, pH 7.5) [Reshetnikov 2019]
kcat in Methylomonas methanica: 0.1095 s-1 for D-glucose (30°C, pH 7.5) [Reshetnikov 2019]; 0.126 s-1 for ATP (30°C, pH 7.5) [Reshetnikov 2019]
kcat/KM in Methylomonas methanica: 1.37 mM-1 s-1 for D-glucose (30°C, pH 7.5) [Reshetnikov 2019]; 1.61 mM-1 s-1 for ATP (30°C, pH 7.5) [Reshetnikov 2019]
Subunits in Methylomonas methanica: x * 35500, SDS-PAGE, multimeric protein consisting of di-, tri-, tetra-, penta- and hexamers [Reshetnikov 2019]
Molecular weight in Methylomonas methanica: 35500 Da (SDS-PAGE) [Reshetnikov 2019]; 71000 Da (gradient electrophoresis, non-denaturation conditions, dimer) [Reshetnikov 2019]; 106500 Da (gradient electrophoresis, non-denaturation conditions, trimer) [Reshetnikov 2019]; 142000 Da (gradient electrophoresis, non-denaturation conditions, tetramer) [Reshetnikov 2019]; 177500 Da (gradient electrophoresis, non-denaturation conditions, pentamer) [Reshetnikov 2019]; 213000 Da (gradient electrophoresis, non-denaturation conditions, hexamer) [Reshetnikov 2019]
pH optimum in Methylomonas methanica: 7.5 [Reshetnikov 2019]
pH range in Methylomonas methanica: 5-9.5 (active in a wide range pH 5 to 9.5, sharp loss of activity above pH 9.5) [Reshetnikov 2019]
Temperature optimum in Methylomonas methanica: 70 °C [Reshetnikov 2019]
Thermal stability in Methylomonas methanica: 65 °C (5 min, complete inactivation) [Reshetnikov 2019]
Cloning in Methylomonas methanica: heterologous expression in Escherichia coli [Reshetnikov 2019]
Names used in Methylomonas methanica: ATP-dependent glucokinase [Reshetnikov 2019]; ATP-GLK [Reshetnikov 2019]; glk [Reshetnikov 2019]

Protein in Streptococcus mutans: OMZ70, ATCC 33535 [Porter 1982a, Porter 1982b]
Reaction and mechanism in Streptococcus mutans: ATP + D-glucose = ADP + D-glucose 6-phosphate (ordered mechanism in which glucose binds first and glucose 6-phosphate dissociates last) [Porter 1982a]
Natural substrates and products in Streptococcus mutans: ATP + D-glucose -> ADP + D-glucose 6-phosphate [Porter 1982a, Porter 1982b]
Substrates and products in Streptococcus mutans: ATP + D-glucose -> ADP + D-glucose 6-phosphate (highly specific for D-glucose) [Porter 1982a, Porter 1982b]; CTP + D-glucose -> CDP + D-glucose 6-phosphate (less than 10% of the activity with ATP) [Porter 1982a, Porter 1982b]; GTP + D-glucose -> GDP + D-glucose 6-phosphate (less than 10% of ATP) [Porter 1982a, Porter 1982b]; ITP + D-glucose -> IDP + D-glucose 6-phosphate (less than 10% of the activity with ATP) [Porter 1982a, Porter 1982b]; less than 10% of the activity with ATP: TTP [Porter 1982a, Porter 1982b]; UTP + D-glucose -> UDP + D-glucose 6-phosphate (less than 10% of the activity with ATP) [Porter 1982a, Porter 1982b]
Metals and ions in Streptococcus mutans: Ca2+ (34% of the activation with Mg2+) [Porter 1982a, Porter 1982b]; Co2+ (more efficient than Mg2+ in activation, relative rate 264%) [Porter 1982a, Porter 1982b]; Fe2+ (48% of the activation with Mg2+) [Porter 1982a, Porter 1982b]; Mg2+ (less efficient in activation than Mn2+ or Co2+) [Porter 1982a, Porter 1982b]; Mn2+ (more efficient than Mg2+ in activation, relative rate 173%) [Porter 1982a, Porter 1982b]; Zn2+ (56% of the activation with Mg2+) [Porter 1982a, Porter 1982b]; Sr2+ (11% of the activation with Mg2+) [Porter 1982b]
Inhibitors (-) in Streptococcus mutans: ADP (noncompetitive to ATP and uncompetitive to glucose) [Porter 1982a, Porter 1982b]; CTP (in presence of ATP) [Porter 1982a]; D-glucose 6-phosphate [Porter 1982a]; GTP (in presence of ATP) [Porter 1982a]; ITP (in presence of ATP) [Porter 1982a]; TTP (in presence of ATP) [Porter 1982a]; UTP (in presence of ATP) [Porter 1982a]; XTP (in presence of ATP) [Porter 1982a]; 6-Amino-6-deoxy-D-glucose (noncompetitive to ATP and competitive to glucose) [Porter 1982b]; beta,gamma-methyleneadenosine 5'-thiophosphate (noncompetitive to ATP and uncompetitive to glucose) [Porter 1982b]
KM in Streptococcus mutans: 0.21 mM for ATP (22°C, pH 7.5) [Porter 1982a]; 0.61 mM for D-glucose (22°C, pH 7.5) [Porter 1982a]; 0.21 mM for ATP [Porter 1982b]; 0.61 mM for D-glucose [Porter 1982b]
Specific activity in Streptococcus mutans: 198 µmol/min/mg [Porter 1982a, Porter 1982b]
Subunits in Streptococcus mutans: homodimer (alpha2, 2 * 24000, SDS-PAGE) [Porter 1982a]
Molecular weight in Streptococcus mutans: 24000 Da (alpha2, 2 * 24000, SDS-PAGE) [Porter 1982a]; 41000 Da (gel filtration) [Porter 1982a]
pH optimum in Streptococcus mutans: 7.5-9.5 [Porter 1982a, Porter 1982b]
Temperature optimum in Streptococcus mutans: 22 °C (assay at) [Porter 1982a]
Stability in Streptococcus mutans: rapid loss of activity in absence of DTT [Porter 1982b]
Storage in Streptococcus mutans: -20°C, 1 mM DTT, 20-30% glycerol, indefinitely stable [Porter 1982b]; room temperature, 1 mM DTT, 5 mM MgCl2, stable for 1 week , 4°C, suspended precipitate in a 60% saturated solution of ammonium sulfate, stable for at least 3 months [Porter 1982b]

Protein in Naegleria fowleri: A0A384E136 [Milanes 2019]
Natural substrates and products in Naegleria fowleri: ATP + D-glucose -> ADP + D-glucose 6-phosphate [Milanes 2019]
Substrates and products in Naegleria fowleri: ATP + D-glucosamine -> ADP + D-glucosamine 6-phosphate [Milanes 2019]; ATP + D-glucose -> ADP + D-glucose 6-phosphate (limited hexose substrate range, with the greatest activity observed with glucose) [Milanes 2019]
Metals and ions in Naegleria fowleri: CaCl2 (MnCl2 yields 9% of the activity observed when MgCl2 is included in the assay) [Milanes 2019]; MgCl2 (the enzyme functions best when MgCl2 is included in the assay) [Milanes 2019]; MnCl2 (MnCl2 yields 40% of the activity observed when MgCl2 is included in the assay) [Milanes 2019]
Inhibitors (-) in Naegleria fowleri: 4-(4-tert-butylbenzamido)-3',4',6-trichloro[1,1'-biphenyl]-3-carboxylic acid [Milanes 2019]; 4-(4-tert-butylbenzamido)-3',6-dichloro-4'-fluoro[1,1'-biphenyl]-3-carboxylic acid [Milanes 2019]; 4-(4-tert-butylbenzamido)-3',6-dichloro[1,1'-biphenyl]-3-carboxylic acid [Milanes 2019]; 4-(4-tert-butylbenzamido)-6-chloro-3'-nitro[1,1'-biphenyl]-3-carboxylic acid [Milanes 2019]; 4-(4-tert-butylbenzamido)-6-chloro-4'-(trifluoromethoxy)[1,1'-biphenyl]-3-carboxylic acid [Milanes 2019]; 4-(4-tert-butylbenzamido)-6-chloro-4'-(trifluoromethyl)[1,1'-biphenyl]-3-carboxylic acid [Milanes 2019]; ADP [Milanes 2019]; ebselen [Milanes 2019]; glucosamine [Milanes 2019]; N,N'-[furan-2,5-diylbis(2-chloro-4,1-phenylene)]diguanidine [Milanes 2019]; N,N'-[furan-2,5-diylbis(3-chloro-4,1-phenylene)]diguanidine [Milanes 2019]
Ki in Naegleria fowleri: 0.116 mM for ADP (pH 7.4, 22°C) [Milanes 2019]; 0.1864 mM for glucosamine (pH 7.4, 22°C) [Milanes 2019]
IC50 in Naegleria fowleri: 0.0007 mM for N,N'-[furan-2,5-diylbis(2-chloro-4,1-phenylene)]diguanidine (pH and temperature not specified in the publication) [Milanes 2019]; 0.00088 mM for ebselen (pH and temperature not specified in the publication) [Milanes 2019]; 0.002 mM for N,N'-[furan-2,5-diylbis(3-chloro-4,1-phenylene)]diguanidine (pH and temperature not specified in the publication) [Milanes 2019]; 0.0029 mM for 4-(4-tert-butylbenzamido)-3',4',6-trichloro[1,1'-biphenyl]-3-carboxylic acid (pH and temperature not specified in the publication) [Milanes 2019]; 0.005 mM for 4-(4-tert-butylbenzamido)-6-chloro-4'-(trifluoromethoxy)[1,1'-biphenyl]-3-carboxylic acid (pH and temperature not specified in the publication) [Milanes 2019]; 0.0059 mM for 4-(4-tert-butylbenzamido)-3',6-dichloro-4'-fluoro[1,1'-biphenyl]-3-carboxylic acid (pH and temperature not specified in the publication) [Milanes 2019]; 0.006 mM for 4-(4-tert-butylbenzamido)-6-chloro-4'-(trifluoromethyl)[1,1'-biphenyl]-3-carboxylic acid (pH and temperature not specified in the publication) [Milanes 2019]; 0.0065 mM for 4-(4-tert-butylbenzamido)-3',6-dichloro[1,1'-biphenyl]-3-carboxylic acid (pH and temperature not specified in the publication) [Milanes 2019]; 0.0093 mM for 4-(4-tert-butylbenzamido)-6-chloro-3'-nitro[1,1'-biphenyl]-3-carboxylic acid (pH and temperature not specified in the publication) [Milanes 2019]
KM in Naegleria fowleri: 0.0425 mM for D-glucose (pH 7.4, 22°C) [Milanes 2019]; 0.1416 mM for ATP (pH 7.4, 22°C) [Milanes 2019]
kcat in Naegleria fowleri: 36.5 s-1 for ATP (pH 7.4, 22°C) [Milanes 2019]; 36.5 s-1 for D-glucose (pH 7.4, 22°C) [Milanes 2019]
Function in Naegleria fowleri: metabolism (the enzyme plays a role in metabolism of nutrients acquired from the environment through either predation or directly from the sediment) [Milanes 2019]
pH optimum in Naegleria fowleri: 8.5 [Milanes 2019]
pH range in Naegleria fowleri: 7.5-9.5 (pH 7.5: about 65% of maximal activity, pH 9.5: about 30% of maximal activity) [Milanes 2019]
Crystal structure in Naegleria fowleri: the structure is determined and refined to 2.2 A resolution [Milanes 2019]
Cloning in Naegleria fowleri: expression in Escherichia coli [Milanes 2019]
Names used in Naegleria fowleri: NfGlck [Milanes 2019]

Protein in Trypanosoma cruzi: Q4E4E1 [Cordeiro 2007, Caceres 2007, DAntonio 2015]
Substrates and products in Trypanosoma cruzi: ATP + D-glucose -> ADP + D-glucose 6-phosphate [Cordeiro 2007, DAntonio 2015]; ATP + D-glucose -> ADP + D-glucose 6-phosphate (enzyme is only able to phosphorylate glucose) [Caceres 2007]
Inhibitors (-) in Trypanosoma cruzi: 2-deoxy-2-([[(1,1-dioxido-1-benzothiophen-2-yl)methoxy]carbonyl]amino)-beta-D-glucopyranose [DAntonio 2015]; 2-deoxy-2-[[3-(4-hydroxyphenyl)propanoyl]amino]-alpha-D-glucopyranose (186fold selectivity for Trypanosoma cruzi over human enzyme) [DAntonio 2015]; 2-[[(benzyloxy)carbonyl]amino]-2-deoxy-beta-D-glucopyranose (245fold selectivity for Trypanosoma cruzi over human enzyme) [DAntonio 2015]
Ki in Trypanosoma cruzi: 0.00071 mM for 2-[[(benzyloxy)carbonyl]amino]-2-deoxy-beta-D-glucopyranose (His-tagged recombinant protein, pH 7.2, 22°C) [DAntonio 2015]; 0.0013 mM for 2-deoxy-2-[[3-(4-hydroxyphenyl)propanoyl]amino]-alpha-D-glucopyranose (His-tagged recombinant protein, pH 7.2, 22°C) [DAntonio 2015]; 0.0041 mM for 2-deoxy-2-([[(1,1-dioxido-1-benzothiophen-2-yl)methoxy]carbonyl]amino)-beta-D-glucopyranose (His-tagged recombinant protein, pH 7.2, 22°C) [DAntonio 2015]
KM in Trypanosoma cruzi: kinetic constants of TcGlcK obtained for different anomer solutions of D-glucose [Cordeiro 2007]; 0.36 mM for ATP [Caceres 2007]; 1 mM for D-glucose [Caceres 2007]; 0.95 mM for D-glucose (His-tagged recombinant protein, pH 7.2, 22°C) [DAntonio 2015]
kcat in Trypanosoma cruzi: 1492 s-1 for ATP [Caceres 2007]; 1492 s-1 for D-glucose [Caceres 2007]; 7.8 s-1 for D-glucose (His-tagged recombinant protein, pH 7.2, 22°C) [DAntonio 2015]
Localisation in Trypanosoma cruzi: glycosome [Caceres 2007]
Source tissue in Trypanosoma cruzi: epimastigote [Caceres 2007]
Subunits in Trypanosoma cruzi: x * 43000, the enzyme may occur as a monomer or dimer, dependent on the protein concentration, SDS-PAGE [Caceres 2007]
Molecular weight in Trypanosoma cruzi: 43000 Da (x * 43000, the enzyme may occur as a monomer or dimer, dependent on the protein concentration, SDS-PAGE) [Caceres 2007]; 46000 Da (monomer, gel filtration) [Caceres 2007]; 86000 Da (dimer, gel filtration) [Caceres 2007]
pH optimum in Trypanosoma cruzi: 8.5-9 [Caceres 2007]
Crystal structure in Trypanosoma cruzi: crystals of TcGlcK in complex with D-glucose and ADP are obtained by the hanging-drop, vapor-diffusion method, using PEG3350 as precipitant agent and diammonium hydrogen citrate as additive. A complete native dataset is collected to 2.1 A maximum resolution [Cordeiro 2007]; crystal structures in complexes with inhibitors 2-[[(benzyloxy)carbonyl]amino]-2-deoxy-beta-D-glucopyranose, 2-deoxy-2-[[3-(4-hydroxyphenyl)propanoyl]amino]-alpha-D-glucopyranose, 2-deoxy-2-([[(1,1-dioxido-1-benzothiophen-2-yl)methoxy]carbonyl]amino)-beta-D-glucopyranose. The analogues all share a common glucose moietythat preserves key enzyme-substrate hydrogen bonding interactions with the monosaccharide hydroxyl groups from C1, C3, C4,and C6. The C2 hydroxyl is replaced by a NH group and also par-ticipates in the key hydrogen bonding [DAntonio 2015]
Cloning in Trypanosoma cruzi: expression in Escherichia coli [Caceres 2007]
Purification in Trypanosoma cruzi: His-tagged recombinant TcGlcK is expressed in the Escherichia coli BL21 strain and purified to homogeneity by nickel affinity chromatography [Cordeiro 2007]; recombinant enzyme [Caceres 2007]
Names used in Trypanosoma cruzi: TcGlcK [Cordeiro 2007, Caceres 2007]; glucokinase 1 [DAntonio 2015]

References:
[Porter 1982a] Porter, E.V.; Chassy, B.M.; Holmlund, C.E. Purification and kinetic characterization of a specific glucokinase from Streptococcus mutans OMZ70 cells (1982), Biochim. Biophys. Acta, 709, 178-186.
[Porter 1982b] Porter, V.; Chassy, B.M. Glucokinase from Streptococcus mutans (1982), Methods Enzymol., 90, 25-30.
[Scopes 1985] Scopes, R.K.; Testolin, V.; Stoter, A.; Griffiths-Smith, K.; Algar, E.M. Simultaneous purification and characterization of glucokinase, fructokinase and glucose-6-phosphate dehydrogenase from Zymomonas mobilis (1985), Biochem. J., 228, 627-634.
[Doelle 1982] Doelle, H.W. Kinetic characteristics and regulatory mechanisms of glucokinase and fructokinase from Zymomonas mobilis (1982), Eur. J. Appl. Microbiol. Biotechnol., 14, 241-246.
[Hengartner 1973] Hengartner, H.; Zuber, H. Isolation and characterization of a thermophilic glucokinase from Bacillus stearothermophilus (1973), FEBS Lett., 37, 212-216.
[Goward 1986] Goward, C.R.; Hartwell, R.; Atkinson, T.; Scawen, M.D. The purification and characterization of glucokinase from the thermophile Bacillus stearothermophilus (1986), Biochem. J., 237, 415-420.
[Tomita 1998] Tomita, K.; Ikeda, T.; Takahashi, T. Synthesis of adenosine 5'-triphosphate derivatives and their substrate activities to thermostable glucokinases (1998), Ann. N. Y. Acad. Sci., 864, 548-551.
[Scopes 1995] Scopes, R.K.; Bannon, D.R. Kinetic analysis of the activation of Zymomonas mobilis glucokinase by phosphate (1995), Biochim. Biophys. Acta, 1249, 173-179.
[McCarthy 2003] McCarthy, J.K.; O'Brien, C.E.; Eveleigh, D.E. Thermostable continuous coupled assay for measuring glucose using glucokinase and glucose-6-phosphate dehydrogenase from the marine hyperthermophile Thermotoga maritima (2003), Anal. Biochem., 318, 196-203.
[Abdelmoez 2004] Abdelmoez, W.; Bobe, I.; Ishimi, K.; Yasuda, M.; Ishikawa, H. Kinetics of the reaction catalyzed by Bacillus stearothermophilus glucokinase using the carboxy-terminated PAMAM-bound adenine nucleotides as cofactors (2004), Biochem. Eng. J., 20, 35-38.
[Hansen 2003] Hansen, T.; Schonheit, P. ATP-dependent glucokinase from the hyperthermophilic bacterium Thermotoga maritima represents an extremely thermophilic ROK glucokinase with high substrate specificity (2003), FEMS Microbiol. Lett., 226, 405-411.
[Cordeiro 2007] Cordeiro, A.T.; Caceres, A.J.; Vertommen, D.; Concepcion, J.L.; Michels, P.A.; Versees, W. The crystal structure of Trypanosoma cruzi glucokinase reveals features determining oligomerization and anomer specificity of hexose-phosphorylating enzymes (2007), J. Mol. Biol., 372, 1215-1226.
[Caceres 2007] Caceres, A.J.; Quinones, W.; Gualdron, M.; Cordeiro, A.; Avilan, L.; Michels, P.A.; Concepcion, J.L. Molecular and biochemical characterization of novel glucokinases from Trypanosoma cruzi and Leishmania spp (2007), Mol. Biochem. Parasitol., 156, 235-245.
[DAntonio 2015] DAntonio, E.L.; Deinema, M.S.; Kearns, S.P.; Frey, T.A.; Tanghe, S.; Perry, K.; Roy, T.A.; Gracz, H.S.; Rodriguez, A.; DAntonio, J. Structure-based approach to the identification of a novel group of selective glucosamine analogue inhibitors of Trypanosoma cruzi glucokinase (2015), Mol. Biochem. Parasitol., 204, 64-76.
[Milanes 2019] Milanes, J.E.; Suryadi, J.; Abendroth, J.; Van Voorhis, W.C.; Barrett, K.F.; Dranow, D.M.; Phan, I.Q.; Patrick, S.L.; Rozema, S.D.; Khalifa, M.M.; Golden, J.E.; Morris, J.C. Enzymatic and structural characterization of the Naegleria fowleri glucokinase (2019), Antimicrob. Agents Chemother., 63, e02410-18 .
[Reshetnikov 2019] Reshetnikov, A.; Solntseva, N.; Rozova, O.; Mustakhimov, I.; Trotsenko, Y.; Khmelenina, V. ATP-and polyphosphate-dependent glucokinases from aerobic methanotrophs (2019), Microorganisms, 7, 52 .